Organism: Homo sapiens

Ligands in cell-cell communication lists:
FZD8 (Frizzled-8): listed by ConnectomeDB2025, connectomeDB2020; plasma membrane; secreted ligand; PMID 28893174
DKK1 (Dickkopf-related protein 1): listed by ConnectomeDB2025; PMID 27322059
DKK3 (Dickkopf-related protein 3): listed by ConnectomeDB2025; inferred from the human pair; PMID 39571512
SFTPA1 (Pulmonary surfactant-associated protein A1): listed by ConnectomeDB2025; inferred from the human pair; PMID 16556726

Receptor: CKAP4
Protein name: Cytoskeleton-associated protein 4